ModelSEED model template for Gram-positive bacteria, version 7. Each reaction is followed by the functional roles that bring it into a model.

H2O + Cylamic acid <=> Sulfate + Cyclohexanamine (rxn01866; conditional)
H2O + O2 + Cyclohexanamine => NH3 + H2O2 + Cyclohexanone (rxn01600; conditional)
NADH + H+ + Cyclohexanone <=> NAD + Hexalin (rxn01597; conditional)
NAD + trans-1,2-Cyclohexanediol <=> NADH + H+ + 2-Hydroxycyclohexan-1-one (rxn02348; conditional)
NAD + 2-Hydroxycyclohexan-1-one <=> NADH + H+ + Cyclohexan-1,2-dione (rxn02347; conditional)
H+ + 6-Oxohexanoate <=> H2O + Cyclohexan-1,2-dione (rxn03456; conditional)
H2O + epsilon-Caprolactam <=> Epsilcapramine (rxn03657; conditional)
2-Oxoglutarate + Epsilcapramine <=> L-Glutamate + 6-Oxohexanoate (rxn03797; conditional)
H2O + NADP + 6-Oxohexanoate <=> NADPH + 2 H+ + Adipate (rxn03455; conditional)
ATP + CoA + Adipate => PPi + AMP + Adipyl-CoA (rxn04753; conditional)
H+ + N-Cyclohexylformamide <=> H2O + Cyclohexyl isocyanide (rxn04023; conditional)
NAD + cis-Cyclohexane-1,2-diol <=> NADH + H+ + 2-Hydroxycyclohexan-1-one (rxn04471; conditional)
NADPH + O2 + H+ + 2-Hydroxycyclohexan-1-one => H2O + NADP + 1-Oxa-2-oxo-3-hydroxycycloheptane (rxn04472; conditional)
H2O + N-Cyclohexylformamide <=> Formate + Cyclohexanamine (rxn04749; conditional)
FAD + H+ + Adipyl-CoA <=> FADH2 + 5-Carboxy-2-pentenoyl-CoA (rxn04752; conditional)
NADH + O2 + H+ + Cyclohexane => H2O + NAD + Hexalin (rxn04754; conditional)
NADPH + O2 + H+ + Cyclohexanone => H2O + NADP + 2-Oxepanone (rxn01598; conditional)
  requires: cyclohexanone monooxygenase OR Cyclohexanone monooxygenase (EC 1.14.13.22)
H2O + 2-Oxepanone <=> H+ + 6-Hydroxyhexanoate (rxn02663; conditional)
  requires: Gluconolactonase (EC 3.1.1.17)
NADP + 6-Hydroxyhexanoate <=> NADPH + H+ + 6-Oxohexanoate (rxn03546; conditional)
  requires: alcohol dehydrogenase (NADP+) (EC 1.1.1.2)
NAD + 6-Hydroxyhexanoate <=> NADH + H+ + 6-Oxohexanoate (rxn03595; conditional)

The pathway above is Caprolactam degradation.